MNXR175397: Ara-C kinase

Reaction: H(+) + dCMP + Nucleoside-Diphosphates = Nucleoside-Triphosphates + 2'-deoxycytidine
Mass and charge balanced.
EC numbers: 2.7.1.74 (deoxycytidine kinase)

The same reaction in each source database:
- ModelSEED rxn19454 (Ara-C kinase; 2'-deoxycytidine kinase; DEOXYCYTIDINE-KINASE-RXN.c; NTP:deoxycytidine 5'-phosphotransferase; arabinofuranosylcytosine kinase; deoxycytidine kinase; deoxycytidine kinase (phosphorylating); deoxycytidine-cytidine kinase): Deoxycytidine + Nucleoside-Triphosphates = H+ + dCMP + Nucleoside-Diphosphates
